2',2'-dihydroxy-2-ketospirilloxanthin (cpd31661) in ModelSEED biochemistry

formula C42H58O5, charge 0, mass 642.917; SMILES COC(C)(C)C(=O)/C=C/C(C)=C/C=C/C(C)=C/C=C/C(C)=C/C=C/C=C(C)/C=C/C=C(C)/C=C/C=C(C)/C=C/C(O)(O)C(C)(C)OC; InChIKey PMHQKXGSEPQTLQ-MRPVJXBNSA-N

Synonyms: (3E,3'E)-2',2'-dihydroxy-1,1'-dimethoxy-3,3',4,4'-tetradehydro-1,1',2,2'-tetrahydro-psi,psi-caroten-2-one; 2',2'-dihydroxy-2-oxospirilloxanthin; 2,2-dihydroxy-2'-oxospirilloxanthin

MetaCyc CPD-16864; ChEBI 91230

Formed in:
- O2 + 2 H+ + 2 Reduced-ferredoxins + 2'-hydroxy-2-ketospirilloxanthin <=> H2O + 2 Oxidized-ferredoxins + 2',2'-dihydroxy-2-ketospirilloxanthin (rxn44942)
- O2 + 2 H+ + 2'-hydroxy-2-ketospirilloxanthin + 2 reduced [2Fe-2S]-[ferredoxin] <=> H2O + 2',2'-dihydroxy-2-ketospirilloxanthin + 2 oxidized [2Fe-2S]-[ferredoxin] (rxn52797)
Consumed in:
- 2',2'-dihydroxy-2-ketospirilloxanthin => H2O + 2,2'-Diketospirilloxanthin (rxn42572)